Pathway figure: ALDHHIGH cells regulatory mechanisms in cervical cancer cells
Paper: ALDHHIGH Population Is Regulated by the AKT/β-Catenin Pathway in a Cervical Cancer Model. Miguel Ángel Sarabia-Sánchez, et al. Front Oncol. 2020;10:1039. PMC7379485, F7
Candidate Homo sapiens genes, from OCR of the figure and alias matching: LRP6, GSK3B, CTNNB1
Candidate Mus musculus genes, from OCR of the figure and alias matching: Lrp6, Gsk3b, Ctnnb1

Caption: Model of ALDHHIGH cells regulatory mechanisms in cervical cancer cells. ALDHHIIGH cells are present in low percentage in monolayer culture. However, extracellular stimuli perform the enrichment of ALDHHIGH cells during spheres formation, possibly through RTK like receptors able to promote PI3K/AKT pathway, given the low percentage of Fzd+ cells and that blocking effect of AZD-5363 over AKT maintained ALDHHIGH cells at low percentage. Thereupon, AKT kinase leads GSK3-β phosphorylation at Ser9 residue to inactivate it. The inactive form of GSK3-β triggers β-catenin stability and once β-catenin levels are elevated into the cell promotes β-catenin translocation to the nucleus to mediate target genes expression including ALDH genes, according to previous reports (). The ALDH levels elicit a major percent of cells characterized by high activity of ALDH. Figures were created with biorender.com.
